Enzyme: PTK2 (protein tyrosine kinase 2)
Organism: Homo sapiens
Source: iPTMnet

Substrates (phosphorylation sites) (14):
- ACTN1 (actinin alpha 1): Y12 (HPRD); Y12 (neXtProt); Y12 (SIGNOR); PMID 11369769, 16291744, 23454549
- ACTN4 (actinin alpha 4): Y265 (SIGNOR); Y31 (SIGNOR); Y4 (SIGNOR); PMID 23454549
- ATP2B4 (ATPase plasma membrane Ca2+ transporting 4): Y1176 (SIGNOR); PMID 12540962
- BCAR1 (BCAR1 scaffold protein, Cas family member): Y664 (HPRD); Y666 (HPRD); PMID 12119061, 9360968, 9360983
- BMX (BMX non-receptor tyrosine kinase): Y40 (HPRD); PMID 11331870
- DKFZp666O0110: S412 (HPRD); S872 (HPRD); Y419 (HPRD); Y947 (HPRD); PMID 17192257, 11314030, 12370821, 17016520, 20068231, 7509446, 7529876, 7997267, 8816475
- NANOG (Nanog homeobox): Y174 (neXtProt); Y35 (neXtProt); PMID 22493428
- PTK2 (protein tyrosine kinase 2): S390 (HPRD); S850 (HPRD); Y397 (HPRD); Y925 (HPRD); Y397 (neXtProt); Y397 (RLIMS-P); Y397 (SIGNOR); Y407 (SIGNOR); Y576 (SIGNOR); Y577 (SIGNOR); Y861 (SIGNOR); Y397 (UniProt); PMID 17192257, 11314030, 12370821, 17016520, 20068231, 7509446, 7529876, 7997267, 8816475, 27790061, 10816598, 17828307 and 2 more
- PXN (paxillin): Y118 (HPRD); Y31 (HPRD); Y118 (neXtProt); Y118 (SIGNOR); Y31 (SIGNOR); PMID 17389395, 18669648, 18707149, 20068231, 9230116, 11337490, 9658172, 7537852, 7615549, 15688067
- RET (ret proto-oncogene): Y905 (neXtProt); Y905 (SIGNOR); PMID 21454698
- SH3GL1 (SH3 domain containing GRB2 like 1, endophilin A2): Y315 (SIGNOR); PMID 16054026
- SHC1 (SHC adaptor protein 1): Y315 (neXtProt); Y427 (SIGNOR); PMID 9566877
- TRIO (trio Rho guanine nucleotide exchange factor): Y2796 (HPRD); PMID 12551902
- WASL (WASP like actin nucleation promoting factor): Y256 (neXtProt); PMID 14676198
